Chorismate biosynthesis in Korarchaeum cryptofilum (strain OPF8)

Class: Metabolic intermediate biosynthesis

Member: 3-phosphoshikimate 1-carboxyvinyltransferase, gene aroA (Kcr_1048), UniProt B1L5R5, EC 2.5.1.19
  3-phosphoshikimate + phosphoenolpyruvate => 5-O-(1-carboxyvinyl)-3-phosphoshikimate + phosphate [RHEA:21256]
  Location: Cytoplasm
  Evidence for the pathway: by sequence model

Sub-pathway: chorismate from D-erythrose 4-phosphate and phosphoenolpyruvate
Step 7 of 7: Chorismate synthase, gene aroC (Kcr_0952), UniProt B1L5G9, EC 4.2.3.5
  5-O-(1-carboxyvinyl)-3-phosphoshikimate = chorismate + phosphate [RHEA:21020]
  Cofactors: FMNH2
  Function: Catalyzes the anti-1,4-elimination of the C-3 phosphate and the C-6 proR hydrogen from 5-enolpyruvylshikimate-3-phosphate (EPSP) to yield chorismate, which is the branch point compound that serves as the starting substrate for the three terminal pathways of aromatic amino acid biosynthesis. This reaction introduces a second double bond into the aromatic ring system.
  Evidence for the pathway: by sequence model
